EC 3.1.2.12: S-formylglutathione hydrolase (BRENDA) (part 1 of 2)
BRENDA pathways: formaldehyde oxidation; methylglyoxal degradation
KEGG pathways: Aminobenzoate degradation; Methane metabolism; Microbial metabolism in diverse environments; Pyruvate metabolism
MetaCyc pathways: formaldehyde oxidation II (glutathione-dependent); methylglyoxal degradation I; methylglyoxal degradation VIII; paraoxon degradation

Protein in Saccharomyces cerevisiae: studied in [Degrassi 1999, Legler 2012]; YJL068C (P40363) [Legler 2008]
Natural substrates and products in Saccharomyces cerevisiae: S-formylglutathione + H2O -> ? (detoxification of formaldehyde) [Degrassi 1999]
Substrates and products in Saccharomyces cerevisiae: 4-methylumbelliferyl acetate + H2O -> 4-methylumbelliferone + acetate (very low activity) [Degrassi 1999]; alpha-naphthyl acetate + H2O -> alpha-naphthol + acetate [Degrassi 1999]; carboxyfluorescein diacetate + H2O -> carboxyfluorescein + acetate [Degrassi 1999]; p-nitrophenyl acetate + H2O -> p-nitrophenol + acetate (very low activity) [Degrassi 1999]; S-formylglutathione + H2O -> glutathione + formate [Degrassi 1999, Legler 2008]; 4-nitrophenyl acetate + H2O -> 4-nitrophenol + acetate [Legler 2008, Legler 2012]; 4-nitrophenyl butyrate + H2O -> 4-nitrophenol + butyrate [Legler 2008]; paraoxon + H2O -> diethylphosphate + 4-nitrophenol [Legler 2008]; S-lactoylglutathione + H2O -> glutathione + lactate [Legler 2008, Legler 2012]
Inhibitors (-) in Saccharomyces cerevisiae: Hg2+ (susceptible to inhibition by Hg2+) [Legler 2008]; methyl paraoxon [Legler 2008]; paraoxon [Legler 2008]; Cu2+ [Legler 2012]; peroxide [Legler 2012]
Ki in Saccharomyces cerevisiae: 0.018 mM for Cu2+ (wild-type, 22°C, pH 7.4) [Legler 2012]; 8 mM for peroxide (wild-type, 22°C, pH 7.4, in the presence of substrate, inactivation is 10fold faster) [Legler 2012]; 12 mM for peroxide (wild-type, 22°C, pH 7.4, in the absence of substrate) [Legler 2012]
KM in Saccharomyces cerevisiae: 0.012 mM for 4-nitrophenyl butyrate (mutant enzyme C60Q/W197I, in 0.067 M Na/K phosphate, at pH 7.4 and 22°C) [Legler 2008]; 0.013 mM for 4-nitrophenyl acetate (mutant enzyme C60R/W197I, in 0.067 M Na/K phosphate, at pH 7.4 and 22°C) [Legler 2008]; 0.018 mM for 4-nitrophenyl butyrate (mutant enzyme C60R/W197I, in 0.067 M Na/K phosphate, at pH 7.4 and 22°C) [Legler 2008]; 0.019 mM for 4-nitrophenyl butyrate (mutant enzyme C60S/W197I, in 0.067 M Na/K phosphate, at pH 7.4 and 22°C) [Legler 2008]; 0.03 mM for 4-nitrophenyl butyrate (mutant enzyme C60K/W197I, in 0.067 M Na/K phosphate, at pH 7.4 and 22°C) [Legler 2008]; 0.04 mM for 4-nitrophenyl butyrate (mutant enzyme W197I, in 0.067 M Na/K phosphate, at pH 7.4 and 22°C) [Legler 2008]; 0.054 mM for 4-nitrophenyl acetate (mutant enzyme W197I, in 0.067 M Na/K phosphate, at pH 7.4 and 22°C) [Legler 2008]; 0.09 mM for 4-nitrophenyl butyrate (wild type enzyme, in 0.067 M Na/K phosphate, at pH 7.4 and 22°C) [Legler 2008]; 0.1 mM for 4-nitrophenyl acetate (mutant enzyme C60Q/W197I, in 0.067 M Na/K phosphate, at pH 7.4 and 22°C) [Legler 2008]; 0.12 mM for 4-nitrophenyl butyrate (mutant enzyme M162H/C60S/W197I, in 0.067 M Na/K phosphate, at pH 7.4 and 22°C) [Legler 2008]; 0.13 mM for 4-nitrophenyl butyrate (mutant enzyme C60H/W197I, in 0.067 M Na/K phosphate, at pH 7.4 and 22°C) [Legler 2008]; 0.14 mM for 4-nitrophenyl acetate (mutant enzyme C60S/W197I, in 0.067 M Na/K phosphate, at pH 7.4 and 22°C) [Legler 2008]; 0.14 mM for 4-nitrophenyl butyrate (mutant enzyme M162H, in 0.067 M Na/K phosphate, at pH 7.4 and 22°C) [Legler 2008]; 0.15 mM for 4-nitrophenyl acetate (mutant enzyme C60K/W197I, in 0.067 M Na/K phosphate, at pH 7.4 and 22°C) [Legler 2008]; 0.19 mM for 4-nitrophenyl acetate (mutant enzyme C60S, in 0.067 M Na/K phosphate, at pH 7.4 and 22°C) [Legler 2008]; 0.19 mM for 4-nitrophenyl butyrate (mutant enzyme C60S, in 0.067 M Na/K phosphate, at pH 7.4 and 22°C) [Legler 2008]; 0.2 mM for 4-nitrophenyl butyrate (Km less than 0.2 mM, mutant enzyme L58H/W197I, in 0.067 M Na/K phosphate, at pH 7.4 and 22°C) [Legler 2008]; 0.23 mM for 4-nitrophenyl acetate (mutant enzyme L58H/W197I, in 0.067 M Na/K phosphate, at pH 7.4 and 22°C) [Legler 2008]; 0.34 mM for 4-nitrophenyl acetate (mutant enzyme C60H/W197I, in 0.067 M Na/K phosphate, at pH 7.4 and 22°C) [Legler 2008]; 0.4 mM for 4-nitrophenyl acetate (Km above 1.25 mM, wild type enzyme, in 0.067 M Na/K phosphate, at pH 7.4 and 22°C) [Legler 2008]
KM in Saccharomyces cerevisiae: 0.9 mM for 4-nitrophenyl acetate (mutant enzyme M162H, in 0.067 M Na/K phosphate, at pH 7.4 and 22°C) [Legler 2008]; 1.25 mM for S-Lactoylglutathione (Km above 1.25 mM, wild type enzyme, in 0.067 M Na/K phosphate, at pH 7.4 and 22°C) [Legler 2008]; 2.6 mM for 4-nitrophenyl acetate (mutant enzyme M162H/C60S/W197I, in 0.067 M Na/K phosphate, at pH 7.4 and 22°C) [Legler 2008]; 3 mM for S-Lactoylglutathione (mutant enzyme C60S/W197I, in 0.067 M Na/K phosphate, at pH 7.4 and 22°C) [Legler 2008]; 3 mM for S-Lactoylglutathione (mutant enzyme W197I, in 0.067 M Na/K phosphate, at pH 7.4 and 22°C) [Legler 2008]; 0.054 mM for 4-nitrophenyl acetate (mutant W197I, pH 7.4, 22°C) [Legler 2012]; 0.14 mM for 4-nitrophenyl acetate (mutant W197I/C60S, pH 7.4, 22°C) [Legler 2012]; 0.16 mM for 4-nitrophenyl acetate (mutant H160S, pH 7.4, 22°C) [Legler 2012]; 0.18 mM for 4-nitrophenyl acetate (mutant Y278F, pH 7.4, 22°C) [Legler 2012]; 0.19 mM for 4-nitrophenyl acetate (mutant C60A, pH 7.4, 22°C) [Legler 2012]; 0.19 mM for 4-nitrophenyl acetate (mutant C60S, pH 7.4, 22°C) [Legler 2012]; 0.4 mM for 4-nitrophenyl acetate (wild-type, pH 7.4, 22°C) [Legler 2012]; 0.78 mM for 4-nitrophenyl acetate (mutant N64A, pH 7.4, 22°C) [Legler 2012]; 0.9 mM for S-Lactoylglutathione (mutant W197I/H160I, pH 7.4, 22°C) [Legler 2012]; 0.99 mM for 4-nitrophenyl acetate (mutant W197I/H160I, pH 7.4, 22°C) [Legler 2012]; 2.5 mM for 4-nitrophenyl acetate (mutant H160I, pH 7.4, 22°C) [Legler 2012]; 2.6 mM for 4-nitrophenyl acetate (mutant H160I oxidized form with catalase, pH 7.4, 22°C) [Legler 2012]; 3 mM for S-Lactoylglutathione (wild-type, pH 7.4, 22°C) [Legler 2012]; 3 mM for S-Lactoylglutathione (mutant W197I/C60S, pH 7.4, 22°C) [Legler 2012]; 3.5 mM for 4-nitrophenyl acetate (mutant H160I oxidized form, pH 7.4, 22°C) [Legler 2012]
kcat in Saccharomyces cerevisiae: 0.003 s-1 for 4-nitrophenyl butyrate (mutant enzyme M162H, in 0.067 M Na/K phosphate, at pH 7.4 and 22°C) [Legler 2008]; 0.0055 s-1 for 4-nitrophenyl acetate (mutant enzyme L58H/W197I, in 0.067 M Na/K phosphate, at pH 7.4 and 22°C) [Legler 2008]; 0.0165 s-1 for 4-nitrophenyl butyrate (kcat less than 0.0165 s-1, mutant enzyme L58H/W197I, in 0.067 M Na/K phosphate, at pH 7.4 and 22°C) [Legler 2008]; 0.028 s-1 for 4-nitrophenyl acetate (mutant enzyme M162H/C60S/W197I, in 0.067 M Na/K phosphate, at pH 7.4 and 22°C) [Legler 2008]; 0.04 s-1 for 4-nitrophenyl butyrate (mutant enzyme M162H/C60S/W197I, in 0.067 M Na/K phosphate, at pH 7.4 and 22°C) [Legler 2008]; 0.078 s-1 for 4-nitrophenyl butyrate (mutant enzyme C60S, in 0.067 M Na/K phosphate, at pH 7.4 and 22°C) [Legler 2008]; 0.1 s-1 for 4-nitrophenyl acetate (mutant enzyme M162H, in 0.067 M Na/K phosphate, at pH 7.4 and 22°C) [Legler 2008]; 0.2 s-1 for 4-nitrophenyl butyrate (wild type enzyme, in 0.067 M Na/K phosphate, at pH 7.4 and 22°C) [Legler 2008]; 0.32 s-1 for 4-nitrophenyl acetate (mutant enzyme C60R/W197I, in 0.067 M Na/K phosphate, at pH 7.4 and 22°C) [Legler 2008]; 0.43 s-1 for 4-nitrophenyl butyrate (mutant enzyme C60R/W197I, in 0.067 M Na/K phosphate, at pH 7.4 and 22°C) [Legler 2008]; 0.525 s-1 for 4-nitrophenyl acetate (mutant enzyme C60Q/W197I, in 0.067 M Na/K phosphate, at pH 7.4 and 22°C) [Legler 2008]; 0.76 s-1 for 4-nitrophenyl acetate (mutant enzyme C60S/W197I, in 0.067 M Na/K phosphate, at pH 7.4 and 22°C) [Legler 2008]; 0.97 s-1 for 4-nitrophenyl acetate (mutant enzyme C60K/W197I, in 0.067 M Na/K phosphate, at pH 7.4 and 22°C) [Legler 2008]; 1.05 s-1 for 4-nitrophenyl acetate (mutant enzyme W197I, in 0.067 M Na/K phosphate, at pH 7.4 and 22°C) [Legler 2008]; 1.23 s-1 for 4-nitrophenyl butyrate (mutant enzyme C60K/W197I, in 0.067 M Na/K phosphate, at pH 7.4 and 22°C) [Legler 2008]; 1.5 s-1 for 4-nitrophenyl acetate (mutant enzyme C60H/W197I, in 0.067 M Na/K phosphate, at pH 7.4 and 22°C) [Legler 2008]; 1.53 s-1 for 4-nitrophenyl acetate (mutant enzyme C60S, in 0.067 M Na/K phosphate, at pH 7.4 and 22°C) [Legler 2008]; 1.65 s-1 for 4-nitrophenyl butyrate (mutant enzyme C60Q/W197I, in 0.067 M Na/K phosphate, at pH 7.4 and 22°C) [Legler 2008]; 1.8 s-1 for 4-nitrophenyl acetate (Km above 1.25 mM, wild type enzyme, in 0.067 M Na/K phosphate, at pH 7.4 and 22°C) [Legler 2008]; 1.92 s-1 for 4-nitrophenyl butyrate (mutant enzyme W197I, in 0.067 M Na/K phosphate, at pH 7.4 and 22°C) [Legler 2008]
kcat in Saccharomyces cerevisiae: 1.97 s-1 for 4-nitrophenyl butyrate (mutant enzyme C60S/W197I, in 0.067 M Na/K phosphate, at pH 7.4 and 22°C) [Legler 2008]; 3.63 s-1 for 4-nitrophenyl butyrate (mutant enzyme C60H/W197I, in 0.067 M Na/K phosphate, at pH 7.4 and 22°C) [Legler 2008]; 50 s-1 for S-Lactoylglutathione (mutant enzyme C60S/W197I, in 0.067 M Na/K phosphate, at pH 7.4 and 22°C) [Legler 2008]; 116.7 s-1 for S-Lactoylglutathione (mutant enzyme W197I, in 0.067 M Na/K phosphate, at pH 7.4 and 22°C) [Legler 2008]; 0.048 s-1 for 4-nitrophenyl acetate (mutant W197I/H160I, pH 7.4, 22°C) [Legler 2012]; 0.118 s-1 for S-Lactoylglutathione (mutant W197I/H160I, pH 7.4, 22°C) [Legler 2012]; 0.48 s-1 for 4-nitrophenyl acetate (mutant H160S, pH 7.4, 22°C) [Legler 2012]; 0.6 s-1 for 4-nitrophenyl acetate (mutant Y278F, pH 7.4, 22°C) [Legler 2012]; 0.76 s-1 for 4-nitrophenyl acetate (mutant W197I/C60S, pH 7.4, 22°C) [Legler 2012]; 0.85 s-1 for 4-nitrophenyl acetate (mutant H160I, pH 7.4, 22°C) [Legler 2012]; 0.98 s-1 for 4-nitrophenyl acetate (mutant C60A, pH 7.4, 22°C) [Legler 2012]; 1.05 s-1 for 4-nitrophenyl acetate (mutant W197I, pH 7.4, 22°C) [Legler 2012]; 1.1 s-1 for 4-nitrophenyl acetate (mutant N64A, pH 7.4, 22°C) [Legler 2012]; 1.5 s-1 for 4-nitrophenyl acetate (mutant C60S, pH 7.4, 22°C) [Legler 2012]; 1.8 s-1 for 4-nitrophenyl acetate (wild-type, pH 7.4, 22°C) [Legler 2012]; 2.8 s-1 for 4-nitrophenyl acetate (mutant H160I oxidized form with catalase, pH 7.4, 22°C) [Legler 2012]; 3.1 s-1 for 4-nitrophenyl acetate (mutant H160I oxidized form, pH 7.4, 22°C) [Legler 2012]; 50 s-1 for S-Lactoylglutathione (mutant W197I/C60S, pH 7.4, 22°C) [Legler 2012]; 116 s-1 for S-Lactoylglutathione (wild-type, pH 7.4, 22°C) [Legler 2012]
kcat/KM in Saccharomyces cerevisiae: 0.05 mM-1 s-1 for 4-nitrophenyl acetate (mutant W197I/H160I, pH 7.4, 22°C) [Legler 2012]; 0.13 mM-1 s-1 for S-Lactoylglutathione (mutant W197I/H160I, pH 7.4, 22°C) [Legler 2012]; 0.33 mM-1 s-1 for 4-nitrophenyl acetate (mutant H160I, pH 7.4, 22°C) [Legler 2012]; 0.83 mM-1 s-1 for 4-nitrophenyl acetate (mutant H160I oxidized form, pH 7.4, 22°C) [Legler 2012]; 1.16 mM-1 s-1 for 4-nitrophenyl acetate (mutant H160I oxidized form with catalase, pH 7.4, 22°C) [Legler 2012]; 1.41 mM-1 s-1 for 4-nitrophenyl acetate (mutant N64A, pH 7.4, 22°C) [Legler 2012]; 2.83 mM-1 s-1 for 4-nitrophenyl acetate (mutant H160S, pH 7.4, 22°C) [Legler 2012]; 3.33 mM-1 s-1 for 4-nitrophenyl acetate (mutant Y278F, pH 7.4, 22°C) [Legler 2012]; 4.5 mM-1 s-1 for 4-nitrophenyl acetate (wild-type, pH 7.4, 22°C) [Legler 2012]; 5.16 mM-1 s-1 for 4-nitrophenyl acetate (mutant C60A, pH 7.4, 22°C) [Legler 2012]; 5.5 mM-1 s-1 for 4-nitrophenyl acetate (mutant W197I/C60S, pH 7.4, 22°C) [Legler 2012]; 8 mM-1 s-1 for 4-nitrophenyl acetate (mutant C60S, pH 7.4, 22°C) [Legler 2012]; 16.6 mM-1 s-1 for S-Lactoylglutathione (mutant W197I/C60S, pH 7.4, 22°C) [Legler 2012]; 20 mM-1 s-1 for 4-nitrophenyl acetate (mutant W197I, pH 7.4, 22°C) [Legler 2012]; 33.3 mM-1 s-1 for S-Lactoylglutathione (wild-type, pH 7.4, 22°C) [Legler 2012]
Specific activity in Saccharomyces cerevisiae: 11 µmol/min/mg [Degrassi 1999]
Localisation in Saccharomyces cerevisiae: cytosol [Degrassi 1999]
Variants in Saccharomyces cerevisiae: C60H/W197I (mutant shows significantly decreased activity) [Legler 2008]; C60K/W197I (the mutation results in a further enhancement of the rates of phosphorylation with paraoxon but does not affect the dephosphorylation of the enzyme) [Legler 2008]; C60Q/W197I (mutant shows significantly decreased activity) [Legler 2008]; C60R/W197I (the mutation results in a further enhancement of the rates of phosphorylation with paraoxon but does not affect the dephosphorylation of the enzyme) [Legler 2008]; C60S (mutant shows significantly decreased activity) [Legler 2008]; C60S/W197I (mutant shows significantly decreased activity) [Legler 2008]; G57H (mutant shows significantly decreased activity) [Legler 2008]; L58H/W197I (mutant shows significantly decreased activity) [Legler 2008]; M162H (mutant shows significantly decreased activity) [Legler 2008]; M162H/C60S/W197I (mutant shows significantly decreased activity) [Legler 2008]; W197I (the substitution enhances SFGH reactivity with paraoxon by more than 1000fold thereby overcoming natural organophosphate resistance, the mutant increases the rate of organophosphate inhibition under pseudo-first-order conditions but does not accelerate organophosphate hydrolysis) [Legler 2008]; C60A (Km and kcat(4-nitrophenyl acetate) slightly decreased compared to wild-type) [Legler 2012]; C60S (Km and kcat(4-nitrophenyl acetate) slightly decreased compared to wild-type. mutant is not inactivated by peroxide) [Legler 2012]; H160I (Oxidation leads to activation of mutant enzyme. Km (4-nitrophenyl acetate) increased and kcat (4-nitrophenyl acetate) decreased compared to wild-type. Oxidized form (with or without catalase): Km (4-nitrophenyl acetate) increased and kcat (4-nitrophenyl acetate) increased compared to wild-type) [Legler 2012]; H160S (Km (4-nitrophenyl acetate) slightly decreased and kcat (4-nitrophenyl acetate) slightly decreased compared to wild-type) [Legler 2012]; N64A (Km (4-nitrophenyl acetate) slightly increased and kcat (4-nitrophenyl acetate) slightly decreased compared to wild-type) [Legler 2012]; W197I (Km (4-nitrophenyl acetate) decreased and kcat (4-nitrophenyl acetate) decreased compared to wild-type) [Legler 2012]; W197I/C60S (Km (4-nitrophenyl acetate) decreased and kcat (4-nitrophenyl acetate) decreased compared to wild-type. Km (S-lactolylglutathione) increased and kcat (4-nitrophenyl acetate) highly decreased compared to wild-type) [Legler 2012]; W197I/H160I (Km (4-nitrophenyl acetate) increased and kcat (4-nitrophenyl acetate) decreased compared to wild-type. Km (S-lactolylglutathione) decreased and kcat (4-nitrophenyl acetate) highly decreased compared to wild-type) [Legler 2012]
Variants in Saccharomyces cerevisiae: Y278F (Km (4-nitrophenyl acetate) slightly decreased and kcat (4-nitrophenyl acetate) slightly decreased compared to wild-type) [Legler 2012]
Subunits in Saccharomyces cerevisiae: monomer (1 * 40000, SDS-PAGE) [Degrassi 1999]; homodimer (the wild type enzyme crystallizes as a dimer of dimers with four molecules in the asymmetric unit, X-ray crystallography) [Legler 2008]; monomer (1 * 33934, calculated from amino acid sequence) [Legler 2008]
Molecular weight in Saccharomyces cerevisiae: 40000 Da (gel filtration) [Degrassi 1999]; 33930 Da (calculated from amino acid sequence) [Legler 2008]; 33934 Da (1 * 33934, calculated from amino acid sequence) [Legler 2008]; 67800 Da (gel filtration) [Legler 2008]
pH optimum in Saccharomyces cerevisiae: 7 [Degrassi 1999]; 7.4 (assay at) [Legler 2012]
Temperature optimum in Saccharomyces cerevisiae: 50 °C [Degrassi 1999]; 22 °C (assay at) [Legler 2012]
Oxidation stability in Saccharomyces cerevisiae: the wild type enzyme is sensitive to oxidation [Legler 2008]
Crystal structure in Saccharomyces cerevisiae: sitting drop vapour diffusion method, using 0.17 M ammonium acetate, 0.085 M sodium acetate trihydrate (pH 4.6), 25.5% (w/v) PEG 4000, and 15% (v/v) glycerol [Legler 2008]
Cloning in Saccharomyces cerevisiae: expressed in Escherichia coli [Legler 2008]
Names used in Saccharomyces cerevisiae: esterase D [Legler 2008]; SFGH [Legler 2008, Legler 2012]; S-formylglutathione hydrolase [Legler 2012]

Protein in Arabidopsis thaliana: studied in [McAuley 2003, Kordic 2002, Cummins 2006, Cummins 2007b]; ecotype Columbia [Haslam 2002]; SFGH (Q8LAS8) (mitochondrial precursor) [Cummins 2007a]; ecotype Col-0 [Kaschani 2009]; SFGH (Q8LAS8) [Huetten 2015]
Reaction and mechanism in Arabidopsis thaliana: S-formylglutathione + H2O = glutathione + formate (Cys59 and Ser152 are involved in catalysis) [Cummins 2006]
Natural substrates and products in Arabidopsis thaliana: S-formylglutathione + H2O -> glutathione + formate (key enzyme catalyzes the final step of the formaldehyde detoxification, glutathione recycling) [McAuley 2003]; S-formylglutathione + H2O -> glutathione + formate (enzyme is involved in formaldehyde detoxification) [Kordic 2002]; S-formylglutathione + H2O -> glutathione + formate (key enzyme of the formaldehyde detoxification, glutathione recycling) [Haslam 2002]; S-formylglutathione + H2O -> glutathione + formate [Huetten 2015]
Substrates and products in Arabidopsis thaliana: S-formylglutathione + H2O -> glutathione + formate [McAuley 2003, Kordic 2002, Haslam 2002, Cummins 2006, Kaschani 2009]; 4-methylumbelliferyl acetate + H2O -> 4-methylumbelliferol + acetate [Kordic 2002, Haslam 2002]; 4-nitrophenyl acetate + H2O -> 4-nitrophenol + acetate [Kordic 2002, Haslam 2002]; alpha-naphthyl acetate + H2O -> alpha-naphthol + acetate [Kordic 2002]; beta-naphthyl acetate + H2O -> beta-naphthol + acetate [Kordic 2002]; fluorescein diacetate + H2O -> ? [Kordic 2002]; S-acetylglutathione + H2O -> glutathione + acetate [Kordic 2002]; 2-nitrophenyl acetate is a poor substrate [Haslam 2002]; the enzyme is a serine hydrolase rather than a cysteine hydrolase [Cummins 2006]; 4-methyl-2-oxo-2H-chromen-7-yl (2E)-but-2-enoate + H2O -> ? [Cummins 2007a]; 4-methyl-2-oxo-2H-chromen-7-yl 3,3-dimethylbutanoate + H2O -> ? [Cummins 2007a]; 4-methyl-2-oxo-2H-chromen-7-yl 3-cyclopentylpropanoate + H2O -> ? [Cummins 2007a]; 4-methyl-2-oxo-2H-chromen-7-yl 3-methylbut-2-enoate + H2O -> ? [Cummins 2007a]; 4-methyl-2-oxo-2H-chromen-7-yl 3-methylbutanoate + H2O -> ? [Cummins 2007a]; 4-methyl-2-oxo-2H-chromen-7-yl 3-phenoxybutanoate + H2O -> ? [Cummins 2007a]; 4-methyl-2-oxo-2H-chromen-7-yl acetate + H2O -> ? [Cummins 2007a]; 4-methyl-2-oxo-2H-chromen-7-yl butyrate + H2O -> ? [Cummins 2007a]; 4-methyl-2-oxo-2H-chromen-7-yl cyclopentanecarboxylate + H2O -> ? [Cummins 2007a]; 4-methyl-2-oxo-2H-chromen-7-yl heptanoate + H2O -> ? [Cummins 2007a]; 4-methyl-2-oxo-2H-chromen-7-yl hexanoate + H2O -> ? [Cummins 2007a]; 4-methyl-2-oxo-2H-chromen-7-yl pentanoate + H2O -> ? [Cummins 2007a]; 4-methyl-2-oxo-2H-chromen-7-yl pivalate + H2O -> ? [Cummins 2007a]; 4-methyl-2-oxo-2H-chromen-7-yl propionate + H2O -> ? [Cummins 2007a]; 4-methylumbelliferyl acetate + H2O -> 4-methylumbelliferone + acetate [Cummins 2007b]
Activators (+) in Arabidopsis thaliana: not affected by Ca2+, Mn2+, Mg2+, and EDTA, not affected by methanol, phenobarbital and dichlormid [Kordic 2002]; SFGH activity is increased during Botrytis infection [Kaschani 2009]
Inhibitors (-) in Arabidopsis thaliana: Cu2+ (90% reduced activity at 0.01 mM) [Kordic 2002]; no inhibition by PMSF, not affected by Ca2+, Mn2+, Mg2+, and EDTA, not affected by methanol, phenobarbital and dichlormid [Kordic 2002]; N-ethylmaleimide (complete inhibition at 1 mM) [Kordic 2002]; Zn2+ (50% reduced activity at 0.01 mM) [Kordic 2002]; DTNB (48% inhibition at 0.001 mM) [Haslam 2002]; p-hydroxymercuribenzoate (59% inhibition at 0.001 mM) [Haslam 2002]; glutathione (reversible disulfide formation at Cys59, regulatory function) [Cummins 2006]; iodoacetamide [Cummins 2006]; covalent modification of Cys59 inhibits the enzyme completely [Cummins 2006]; NEM [Cummins 2006]; wild-type enzyme and mutant enzyme C59S are insensitive to inhibition by paraoxon [Cummins 2007b]
KM in Arabidopsis thaliana: 0.03 mM for fluorescein diacetate (recombinant enzyme, pH 7.2, 37°C) [Kordic 2002]; 0.12 mM for 4-yethylumbelliferyl acetate (recombinant enzyme, pH 7.5, 37°C) [Kordic 2002]; 0.13 mM for S-formylglutathione (recombinant enzyme, pH 7.2, 37°C) [Kordic 2002]; 0.15 mM for S-acetylglutathione (recombinant enzyme, pH 7.2, 37°C) [Kordic 2002]; 0.54 mM for beta-naphthyl acetate (recombinant enzyme, pH 7.2, 37°C) [Kordic 2002]; 0.57 mM for Alpha-naphthyl acetate (recombinant enzyme, pH 7.2, 37°C) [Kordic 2002]; 1.02 mM for 4-nitrophenyl acetate (recombinant enzyme, pH 7.2, 37°C) [Kordic 2002]; 0.087 mM for 4-yethylumbelliferyl acetate (pH 7.0, 25°C) [Haslam 2002]; 0.318 mM for S-formylglutathione (pH 7.0, 25°C) [Haslam 2002]; 0.04 mM for 4-methyl-2-oxo-2H-chromen-7-yl heptanoate [Cummins 2007a]; 0.04 mM for 4-methyl-2-oxo-2H-chromen-7-yl cyclopentanecarboxylate [Cummins 2007a]; 0.05 mM for 4-methyl-2-oxo-2H-chromen-7-yl pentanoate [Cummins 2007a]; 0.05 mM for 4-methyl-2-oxo-2H-chromen-7-yl 3-cyclopentylpropanoate [Cummins 2007a]; 0.06 mM for 4-methyl-2-oxo-2H-chromen-7-yl 3-methylbut-2-enoate [Cummins 2007a]; 0.07 mM for 4-methyl-2-oxo-2H-chromen-7-yl butyrate [Cummins 2007a]; 0.08 mM for 4-methyl-2-oxo-2H-chromen-7-yl acetate [Cummins 2007a]; 0.08 mM for 4-methyl-2-oxo-2H-chromen-7-yl propionate [Cummins 2007a]; 0.08 mM for 4-methyl-2-oxo-2H-chromen-7-yl 3-methylbutanoate [Cummins 2007a]; 0.08 mM for 4-methyl-2-oxo-2H-chromen-7-yl (2E)-but-2-enoate [Cummins 2007a]; 0.08 mM for 4-methyl-2-oxo-2H-chromen-7-yl 3-phenoxybutanoate [Cummins 2007a]; 0.09 mM for 4-methyl-2-oxo-2H-chromen-7-yl hexanoate [Cummins 2007a]; 0.09 mM for 4-methyl-2-oxo-2H-chromen-7-yl 3,3-dimethylbutanoate [Cummins 2007a]; 0.1 mM for 4-methyl-2-oxo-2H-chromen-7-yl pivalate [Cummins 2007a]
Specific activity in Arabidopsis thaliana: 0.08 µmol/min/mg (recombinant enzyme, substrate fluorescein diacetate) [Kordic 2002]; 1.3 µmol/min/mg (recombinant enzyme, substrate beta-naphthyl acetate) [Kordic 2002]; 5.7 µmol/min/mg (recombinant enzyme, substrate 4-nitrophenyl acetate) [Kordic 2002]; 10.4 µmol/min/mg (recombinant enzyme, substrate S-formylglutathione) [Kordic 2002]; 14.5 µmol/min/mg (recombinant enzyme, substrate S-acetylglutathione) [Kordic 2002]; 15.2 µmol/min/mg (recombinant enzyme, substrate alpha-naphthyl acetate) [Kordic 2002]; 36.3 µmol/min/mg (recombinant enzyme, substrate 4-methylumbelliferyl acetate) [Kordic 2002]; 4.86 µmol/min/mg (recombinant enzyme, crude enzyme extract) [Haslam 2002]
Expression in Arabidopsis thaliana: up-regulated (enzyme expression is upregulated at nematode infection) [Huetten 2015]
Source tissue in Arabidopsis thaliana: cell suspension culture [Kordic 2002]; plant [Kordic 2002]; root [Kordic 2002, Huetten 2015]; leaf (SFGH activity is increased during Botrytis infection) [Kaschani 2009]
Variants in Arabidopsis thaliana: C59S (site-directed mutagenesis, the mutant shows no hydrolase activity with S-formylglutathione, but with 4-methylumbelliferyl acetate in contrast to the wild-type enzyme) [Cummins 2006]; S152A (site-directed mutagenesis, completely inactive mutant) [Cummins 2006]; C59S (mutant enzyme is highly active in hydrolysis of 4 -methylumbelliferyl acetate) [Cummins 2007b]
Subunits in Arabidopsis thaliana: dimer (2 * 31700, recombinant enzyme, amino acid sequence calculation without His-tag) [Kordic 2002]; x * 30000, about, recombinant enzyme, SDS-PAGE [Haslam 2002]; x * 32586, recombinant His-tagged wild-type enzyme, mass spectrometry [Cummins 2006]; dimer [Kaschani 2009]
Molecular weight in Arabidopsis thaliana: 31700 Da (2 * 31700, recombinant enzyme, amino acid sequence calculation without His-tag) [Kordic 2002]; 66000 Da (recombinant enzyme, gel filtration) [Kordic 2002]; 30000 Da (x * 30000, about, recombinant enzyme, SDS-PAGE) [Haslam 2002]; 32586 Da (x * 32586, recombinant His-tagged wild-type enzyme, mass spectrometry) [Cummins 2006]
pH optimum in Arabidopsis thaliana: 7.2 (assay at, except with substrate 4-methylumbelliferyl acetate) [Kordic 2002]; 7.6-8 (optimum) [Kordic 2002]; 7 (assay at) [Haslam 2002]; 7.2 (assay at) [Cummins 2006]
Temperature optimum in Arabidopsis thaliana: 37 °C (assay at) [Kordic 2002]; 25 °C (assay at) [Haslam 2002, Cummins 2006]
pI in Arabidopsis thaliana: 6 (isoelectric focusing) [Kordic 2002]
Thermal stability in Arabidopsis thaliana: 55 °C (fully stable up to, rapid inactivation at higher temperatures) [Kordic 2002]
Crystal structure in Arabidopsis thaliana: selenomethionine labelled recombinant enzyme, 30 mg/ml, hanging-drop vapor-diffusion method, 293K, precipitant solution: 16% PEG 4000, 0.2 M magnesium acetate, 0.2 M imidazole-malate, pH 6.5, 3% methanol, optimal crystals by microseeding, 1-5 d, production of selenomethionine-enzyme crystals is similar with 10% PEG 4000 and additional presence of 10 mM DTT, X-ray diffraction structure determination and analysis at 1.84 A resolution [McAuley 2003]
Cloning in Arabidopsis thaliana: expression as His-tagged enzyme in Escherichia coli BL21(DE3), production of a selenomethionine labelled enzyme in a methionine auxotrophic strain [McAuley 2003]; DNA and amino acid sequence determinationand analysis, expression in Escherichia coli as C-terminally His-tagged enzyme [Kordic 2002]; expression in Escherichia coli [Haslam 2002]; expression of His-tagged wild-type and mutant enzymes in Escherichia coli and in Arabidopsis thaliana protoplasts [Cummins 2006]
Purification in Arabidopsis thaliana: recombinant from overexpressing Escherichia coli BL21(DE3) as His-tagged enzyme [McAuley 2003]; recombinant His-tagged enzyme from Escherichia coli [Kordic 2002]; recombinant His-tagged wild-type and mutant enzymes from Escherichia coli by nickel chelate affinity chromatography [Cummins 2006]
Application in Arabidopsis thaliana: analysis (identification of a carboxylesterase expressed in protoplasts using fluorescence-activated cell sorting) [Cummins 2007b]
Names used in Arabidopsis thaliana: SFGH [McAuley 2003, Kordic 2002, Cummins 2006, Kaschani 2009, Huetten 2015]; FGH [Haslam 2002]; esterase D [Cummins 2006]; serine esterase [Cummins 2006]; AtSFGH [Cummins 2007a, Cummins 2007b]; S-formyl-glutathione hydrolase [Huetten 2015]

Protein in Escherichia coli: studied in [Uotila 1981]; 2 enzymes FrmB and YeiG, encoded by genes frmB or yaiM, and yeiG [Gonzalez 2006]
Reaction and mechanism in Escherichia coli: S-formylglutathione + H2O = glutathione + formate (Ser145, Asp233, and His256 are essential for catalysis, representing a serine hydrolase catalytic triad, Cys26 and Cys54 are not involved in catalysis, mechanism) [Gonzalez 2006]
Natural substrates and products in Escherichia coli: S-formylglutathione + H2O -> glutathione + formate (the substrate is an intermediate in the glutathione-dependent formaldehyde detoxification pathway) [Gonzalez 2006]
Substrates and products in Escherichia coli: S-formylglutathione + H2O -> glutathione + formate [Uotila 1981]; 2-naphthyl acetate + H2O -> 2-naphthol + acetate (artificial substrate of YeiG) [Gonzalez 2006]; 4-nitrophenyl acetate + H2O -> 4-nitrophenol + acetate (artificial substrate of FrmB and YeiG) [Gonzalez 2006]; 4-nitrophenyl butyrate + H2O -> 4-nitrophenol + butyrate (artificial substrate of YeiG) [Gonzalez 2006]; 4-nitrophenyl caproate + H2O -> 4-nitrophenol + caproate (artificial substrate of YeiG) [Gonzalez 2006]; 4-nitrophenyl propionate + H2O -> 4-nitrophenol + propionate (artificial substrate of FrmB and YeiG) [Gonzalez 2006]; alpha-naphthyl acetate + H2O -> alpha-naphthol + acetate [Gonzalez 2006]; no activity by FrmB and YeiG with S-(1,2-dicarboxyethyl)glutathione, S-hexylglutathione, and S-(4-nitrobenzyl)glutathione [Gonzalez 2006]; S-formylglutathione + H2O -> glutathione + formate (best substrate of FrmB and YeiG) [Gonzalez 2006]; S-lactoylglutathione + H2O -> glutathione + lactate (substrate of FrmB and YeiG) [Gonzalez 2006]
Activators (+) in Escherichia coli: FrmB is induced 45-75fold by formaldehyde, while YeiG is constitutively expressed [Gonzalez 2006]
Inhibitors (-) in Escherichia coli: NEM (inhibition of wild-type YeiG and YeiG mutant C26A, no inhibition of YeiG mutant C54A) [Gonzalez 2006]; PMSF (inhibition of wild-type YeiG and YeiG mutants C54A and C26A) [Gonzalez 2006]
KM in Escherichia coli: 0.29 mM for 4-nitrophenyl acetate (pH 8.0, 37°C, recombinant FrmB) [Gonzalez 2006]; 0.41 mM for S-formylglutathione (pH 8.0, 37°C, recombinant FrmB) [Gonzalez 2006]; 0.43 mM for S-formylglutathione (pH 8.0, 37°C, recombinant wild-type YeiG) [Gonzalez 2006]; 0.45 mM for 4-nitrophenyl acetate (pH 8.0, 37°C, recombinant wild-type YeiG) [Gonzalez 2006]; 0.48 mM for 4-nitrophenyl propionate (pH 8.0, 37°C, recombinant wild-type YeiG) [Gonzalez 2006]; 0.54 mM for Alpha-naphthyl acetate (pH 8.0, 37°C, recombinant YeiG mutant D255A) [Gonzalez 2006]; 0.58 mM for S-Lactoylglutathione (pH 8.0, 37°C, recombinant wild-type YeiG) [Gonzalez 2006]; 0.6 mM for S-Lactoylglutathione (pH 8.0, 37°C, recombinant FrmB) [Gonzalez 2006]; 0.7 mM for 4-nitrophenyl butyrate (pH 8.0, 37°C, recombinant wild-type YeiG) [Gonzalez 2006]; 0.8 mM for Alpha-naphthyl acetate (pH 8.0, 37°C, recombinant YeiG mutant D80A) [Gonzalez 2006]; 0.83 mM for 4-nitrophenyl propionate (pH 8.0, 37°C, recombinant FrmB) [Gonzalez 2006]; 0.95 mM for 4-nitrophenyl caproate (pH 8.0, 37°C, recombinant wild-type YeiG) [Gonzalez 2006]; 1.01 mM for Alpha-naphthyl acetate (pH 8.0, 37°C, recombinant YeiG mutant D199A) [Gonzalez 2006]; 1.03 mM for Alpha-naphthyl acetate (pH 8.0, 37°C, recombinant wild-type YeiG) [Gonzalez 2006]; 1.06 mM for Alpha-naphthyl acetate (pH 8.0, 37°C, recombinant YeiG mutant C26A) [Gonzalez 2006]; 1.28 mM for Alpha-naphthyl acetate (pH 8.0, 37°C, recombinant YeiG mutant C54A) [Gonzalez 2006]; 1.3 mM for Alpha-naphthyl acetate (pH 8.0, 37°C, recombinant YeiG mutant D218A) [Gonzalez 2006]
kcat in Escherichia coli: 0.05 s-1 for S-Lactoylglutathione (pH 8.0, 37°C, recombinant FrmB) [Gonzalez 2006]; 0.14 s-1 for 4-nitrophenyl propionate (pH 8.0, 37°C, recombinant FrmB) [Gonzalez 2006]; 0.26 s-1 for 4-nitrophenyl acetate (pH 8.0, 37°C, recombinant wild-type YeiG) [Gonzalez 2006]; 0.3 s-1 for 4-nitrophenyl acetate (pH 8.0, 37°C, recombinant FrmB) [Gonzalez 2006]; 0.36 s-1 for 4-nitrophenyl butyrate (pH 8.0, 37°C, recombinant wild-type YeiG) [Gonzalez 2006]; 0.37 s-1 for 4-nitrophenyl propionate (pH 8.0, 37°C, recombinant wild-type YeiG) [Gonzalez 2006]; 0.49 s-1 for 4-nitrophenyl caproate (pH 8.0, 37°C, recombinant wild-type YeiG) [Gonzalez 2006]; 1.02 s-1 for S-Lactoylglutathione (pH 8.0, 37°C, recombinant wild-type YeiG) [Gonzalez 2006]; 2.17 s-1 for Alpha-naphthyl acetate (pH 8.0, 37°C, recombinant YeiG mutant D80A) [Gonzalez 2006]; 2.23 s-1 for Alpha-naphthyl acetate (pH 8.0, 37°C, recombinant YeiG mutant D255A) [Gonzalez 2006]; 2.96 s-1 for Alpha-naphthyl acetate (pH 8.0, 37°C, recombinant YeiG mutant D199A) [Gonzalez 2006]; 3.13 s-1 for Alpha-naphthyl acetate (pH 8.0, 37°C, recombinant YeiG mutant D218A) [Gonzalez 2006]; 3.3 s-1 for Alpha-naphthyl acetate (pH 8.0, 37°C, recombinant wild-type YeiG) [Gonzalez 2006]; 3.81 s-1 for Alpha-naphthyl acetate (pH 8.0, 37°C, recombinant YeiG mutant D218A) [Gonzalez 2006]; 5.09 s-1 for Alpha-naphthyl acetate (pH 8.0, 37°C, recombinant wild-type YeiG) [Gonzalez 2006]; 5.1 s-1 for Alpha-naphthyl acetate (pH 8.0, 37°C, recombinant YeiG mutant C54A) [Gonzalez 2006]; 5.12 s-1 for Alpha-naphthyl acetate (pH 8.0, 37°C, recombinant YeiG mutant C26A) [Gonzalez 2006]; 6.51 s-1 for S-formylglutathione (pH 8.0, 37°C, recombinant wild-type YeiG) [Gonzalez 2006]; 28.5 s-1 for S-formylglutathione (pH 8.0, 37°C, recombinant FrmB) [Gonzalez 2006]
Specific activity in Escherichia coli: substrate specificity [Gonzalez 2006]
Source tissue in Escherichia coli: expression levels of wild-type and mutant enzymes, induced or uninduced, overview [Gonzalez 2006]
Variants in Escherichia coli: C26A (site-directed mutagenesis, the YeiG mutant shows wild-type activity) [Gonzalez 2006]; C54A (site-directed mutagenesis, the YeiG mutant shows wild-type activity) [Gonzalez 2006]; D199A (site-directed mutagenesis, the YeiG mutant shows reduced activity compared to the wild-type enzyme) [Gonzalez 2006]; D218A (site-directed mutagenesis, the YeiG mutant shows reduced activity compared to the wild-type enzyme) [Gonzalez 2006]; D223A (site-directed mutagenesis, the YeiG mutant shows no esterase activity) [Gonzalez 2006]; D255A (site-directed mutagenesis, the YeiG mutant shows 2fold reduced activity compared to the wild-type enzyme) [Gonzalez 2006]; D80A (site-directed mutagenesis, the YeiG mutant shows reduced activity compared to the wild-type enzyme) [Gonzalez 2006]; construction of FrmB and YeiG deletion mutants [Gonzalez 2006]; S154A (site-directed mutagenesis, the YeiG mutant shows no esterase activity) [Gonzalez 2006]
Subunits in Escherichia coli: structure analysis in comparison to the Saccharomyces cerevisiae crystal structure, PDB code 1pv1, the enzyme shows a canonical alpha/beta-hydrolase fold [Gonzalez 2006]
pH optimum in Escherichia coli: 8 (assay at) [Gonzalez 2006]
Temperature optimum in Escherichia coli: 37 °C (assay at) [Gonzalez 2006]
Cloning in Escherichia coli: genes frmB or yaiM, and yeiG, subcloning in strain DH5alpha, overexpression in strain BL21(DE3) of His-tagged wild-type and mutant enzymes [Gonzalez 2006]
Purification in Escherichia coli: recombinant His-tagged wild-type and mutant enzymes from strain BL21(DE3) by nickel affinity chromatography [Gonzalez 2006]
Names used in Escherichia coli: FrmB [Gonzalez 2006]; YeiG [Gonzalez 2006]

References:
[Uotila 1981] Uotila, L.; Koivusalo, M. S-Formylglutathione hydrolase (1981), Methods Enzymol., 77, 320-325.
[Degrassi 1999] Degrassi, G.; Uotila, L.; Klima, R.; Venturi, V. Purification and properties of an esterase from the yeast Saccharomyces cerevisiae and identification of the encoding gene (1999), Appl. Environ. Microbiol., 65, 3470-3472.
[McAuley 2003] McAuley, K.E.; Cummins, I.; Papiz, M.; Edwards, R.; Fordham-Skelton, A.P. Purification, crystallization and preliminary X-ray diffraction analysis of S-formylglutathione hydrolase from Arabidopsis thaliana: effects of pressure and selenomethionine substitution on space-group changes (2003), Acta Crystallogr. Sect. D, 59, 2272-2274.
[Kordic 2002] Kordic, S.; Cummins, I.; Edwards, R. Cloning and characterization of an S-formylglutathione hydrolase from Arabidopsis thaliana (2002), Arch. Biochem. Biophys., 399, 232-238.
[Haslam 2002] Haslam, R.; Rust, S.; Pallett, K.; Cole, D.; Coleman, J. Cloning and characterisation of S-formylglutathione hydrolase from Arabidopsis thaliana: a pathway for formaldehyde detoxification (2002), Plant Physiol. Biochem., 40, 281-288.
[Gonzalez 2006] Gonzalez, C.F.; Proudfoot, M.; Brown, G.; Korniyenko, Y.; Mori, H.; Savchenko, A.V.; Yakunin, A.F. Molecular basis of formaldehyde detoxification: Characterization of two s-formylglutathione hydrolases from Escherichia coli, FrmB and YeiG (2006), J. Biol. Chem., 282, 14514-14522.
[Cummins 2006] Cummins, I.; McAuley, K.; Fordham-Skelton, A.; Schwoerer, R.; Steel, P.G.; Davis, B.G.; Edwards, R. Unique regulation of the active site of the serine esterase S-formylglutathione hydrolase (2006), J. Mol. Biol., 359, 422-432.
[Cummins 2007a] Cummins, I.; Landrum, M.; Steel, P.G.; Edwards, R. Structure activity studies with xenobiotic substrates using carboxylesterases isolated from Arabidopsis thaliana (2007), Phytochemistry, 68, 811-818.
[Cummins 2007b] Cummins, I.; Steel, P.G.; Edwards, R. Identification of a carboxylesterase expressed in protoplasts using fluorescence-activated cell sorting (2007), Plant Biotechnol. J., 5, 354-359.
[Legler 2008] Legler, P.M.; Kumaran, D.; Swaminathan, S.; Studier, F.W.; Millard, C.B. Structural characterization and reversal of the natural organophosphate resistance of a D-type esterase, Saccharomyces cerevisiae S-formylglutathione hydrolase (2008), Biochemistry, 47, 9592-9601.
[Kaschani 2009] Kaschani, F.; Gu, C.; Niessen, S.; Hoover, H.; Cravatt, B.F.; Van der Hoorn, R.A. Diversity of serine hydrolase activities of unchallenged and Botrytis-infected Arabidopsis thaliana (2009), Mol. Cell. Proteomics, 8, 1082-1093.
[Legler 2012] Legler, P.M.; Leary, D.H.; Hervey, W.J.; Millard, C.B. A role for His-160 in peroxide inhibition of S. cerevisiae S-formylglutathione hydrolase: evidence for an oxidation sensitive motif (2012), Arch. Biochem. Biophys., 528, 7-20.
[Huetten 2015] Huetten, M.; Geukes, M.; Misas-Villamil, J.C.; van der Hoorn, R.A.; Grundler, F.M.; Siddique, S. Activity profiling reveals changes in the diversity and activity of proteins in Arabidopsis roots in response to nematode infection (2015), Plant Physiol. Biochem., 97, 36-43 .